Data on one enzyme class from the literature (BRENDA) (part 7 of 11)
Reaction: hydrolysis of the N-glycosylic bond at A-4324 in 28S rRNA from rat ribosomes
Reaction and mechanism in Zea mays: A4324 in 28S rRNA + H2O = deadenylated 28S rRNA + adenine (catalytic mechanism) [Stirpe 2004]
Natural substrates and products in Zea mays: large rRNA + H2O -> ? (inhibition of translation and protein synthesis, cytotoxic) [Krawetz 2000]; the isozyme RIP1 has defense-related function in maize plants [Krawetz 2000, Bass 2004]; the isozyme RIP2 has defense-related function in maize plants [Bass 2004]; rRNA + H2O -> ? (inhibition of translation and protein synthesis, cytotoxic) [Bass 2004]; ribosome-inactivating proteins, RIPs, are N-glycosidases that depurinate a specific adenine residue in the conserved sarcin/ricin loop of ribosomal RNA [Yang 2010]; 28S rRNA + H2O -> ? [Wong 2012]
Substrates and products in Zea mays: large rRNA + H2O -> large rRNA fragments, partially deadenylated (substrate are intact rabbit ribosomes, best substrate, or ribosomes from Aspergillus flavus, low activity, or Zea mays, the latter are poor substrates, depurination of specific sites in rRNA, formation of RNA fragments; product: fragment size overview, product determination using aniline coupling) [Krawetz 2000]; isozyme RIP1 shows relatively low cytotoxic activity and ressembles type I RIPs concerning its substrate specificity [Bass 2004]; isozyme RIP2 shows relatively low cytotoxic activity and ressembles type I RIPs concerning its substrate specificity [Bass 2004]; rRNA + H2O -> ? (depurination of specific sites in rRNA) [Bass 2004]; the enzyme interacts with the ribosomal stalk protein P2 via Lys158-Lys161 [Wong 2012]
Metals and ions in Zea mays: Mg2+ (activates) [Krawetz 2000]
Activators (+) in Zea mays: expression of gene RIP3:2 is up-regulated by drought [Bass 2004]; maize RIP, a type III RIP, is unique compared to the other type I and type II RIPs, because it is synthesized as a precursor with a 25-residue internal inactivation region, which is removed in order to activate the protein [Yang 2010]
Inhibitors (-) in Zea mays: maize RIP, a type III RIP, is unique compared to the other type I and type II RIPs, because it is synthesized as a precursor with a 25-residue internal inactivation region, which is removed in order to activate the protein [Yang 2010]
Localisation in Zea mays: the isozyme accumulates as inactive precursor protein [Bass 2004]
Source tissue in Zea mays: endosperm [Krawetz 2000, Bass 2004]; kernel [Krawetz 2000, Bass 2004]; leaf [Bass 2004]; root [Bass 2004]; shoot [Bass 2004]; silk [Bass 2004]; tassel [Bass 2004]
Post-translational modification in Zea mays: proteolytic modification (isozyme RIP1 is synthesized as inactive precursor protein B-32 or proRIP, which is activated by proteolytic cleavage into two polypeptide chains forming the dimeric enzyme, the enzyme can be activated by papain) [Krawetz 2000, Bass 2004]; proteolytic modification (isozyme RIP2 is synthesized as inactive precursor protein proRIP2, which is activated by proteolytic cleavage into two polypeptide chains forming the dimeric enzyme, the enzyme can be activated by papain) [Bass 2004]; proteolytic modification (enzyme is synthesized as an inactive precursor with a 25-amino acid internal inactivation region, which is removed in the active form) [Mak 2007]; proteolytic modification (maize RIP, a type III RIP, is unique compared to the other type I and type II RIPs, because it is synthesized as a precursor with a 25-residue internal inactivation region, which is removed in order to activate the protein) [Yang 2010]
Variants in Zea mays: construction of an active deletion mutant MOD1 of recombinant proRIP1 with reduced activity compared to recombinant RIP1 after activation of both by papain [Krawetz 2000]; enzyme expressionin transgenic tobacco plants confers resistance to the insect Helicoverpa zea [Stirpe 2004]
Subunits in Zea mays: dimer (type III RIP isozyme RIP1 forms dimers and ressembles type II RIPs concerning its subunit structure) [Bass 2004]; dimer (type III RIP isozyme RIP2 forms dimers and ressembles type II RIPs concerning its subunit structure) [Bass 2004]; 2 domains connected by a covalent linker [Stirpe 2004]; MOD structure determination and comparison using the crystal structure of DELTAN5-MOD, PDB ID 2PQI, and by determination of the NMR solution structure of MOD, PDB ID 2k6H, detailed overview. MOD has shorter beta6 and alphaB segments, probably for accommodating easier substrate binding, and an alpha-helix instead of an antiparallel beta-sheet in the C-terminal domain, which is involved in binding ribosomal protein P2 in some RIPs, compared to type I and II RIPs. The P2 binding site on MOD is located at the N-terminal domain near the internal inactivation region [Yang 2010]
pH optimum in Zea mays: 7.5 (assay at) [Krawetz 2000]
Temperature optimum in Zea mays: 25 °C (assay at) [Krawetz 2000]
Crystal structure in Zea mays: crystallization of precursor protein and active form, at 2.4 and 2.5 A resolution, respectively. In the precursor, the inactivation region is found on the protein surface and consists of a flexible loop followed by a long alpha-helix. Presence of this region diminishes both the interaction with ribosome and cytotoxicity, but not cellular uptake. The active site of the enzyme is too small to accomodate two glutamate residues [Mak 2007]
Cloning in Zea mays: gene RIP3:1 is expressed under control of the Opaque-2 promoter [Bass 2004]; gene RIP3:2, genomic DNA library screening, DNA and amino acid sequence determination and analyis, RNA mapping and expression profiling, expression is not under control of the Opaque-2 promoter, expression of gene RIP3:2 encoding isozyme RIP2 in Escherichia coli strain BL21(DE3) as N-terminally His-tagged protein [Bass 2004]; expressed in Escherichia coli BL21(DE3)pLysS cells [Wong 2012]
Purification in Zea mays: recombinant N-terminally His-tagged isozyme RIP2 from Escherichia coli strain BL21(DE3) [Bass 2004]; HisTrap column chromatography [Wong 2012]
Reaction and mechanism in Viscum album: A4324 in 28S rRNA + H2O = deadenylated 28S rRNA + adenine (substrate recogition via glycoprotein binding, overview) [Muething 2004]; A4324 in 28S rRNA + H2O = deadenylated 28S rRNA + adenine (catalytic mechanism) [Stirpe 2004]
Natural substrates and products in Viscum album: rRNA + H2O -> ? [Krauspenhaar 2002]; the enzyme binds specifically to terminal Gal and GalNAc of the target cell surface receptor [Hartley 2004]; large rRNA + H2O -> ? (the enzyme highly inhibits protein synthesis by ribosome inactivation via depurination of rRNA at a specific site) [Stirpe 2004]; the enzyme inhibits protein synthesis of the targeted cells and is highly cytotoxic, viscumin causes apoptosis [Stirpe 2004]
Substrates and products in Viscum album: ML-I is a sialic acid-specific lectin with strict preference to gangliosides and glycoproteins with terminal Neu5Ac alpha 2-6Gal beta 1-4GlcNAc residues, e.g. on human granulocytes or erythrocytes, structural features, overview [Muething 2004]; DNA + H2O -> ? (primarily DNA substrate, polynucleotide:adenosine glycosidase activity) [Hartley 2004]; naked rRNA + H2O -> ? (primarily DNA substrate, polynucleotide:adenosine glycosidase activity) [Hartley 2004]; polyA + H2O -> ? (primarily DNA substrate, polynucleotide:adenosine glycosidase activity) [Hartley 2004]; in vitro synthesis of luciferase in a rabbit reticulocyte lysate system is inhibited by enzyme A chain protein. Enzyme A chain as well as native enzyme inhibits the growth of MCF7/caspases-3 (+) cells. Key catalytic residues are Tyr76, Tyr115, Glu165, and Arg168 [Ye 2006]
Specific activity in Viscum album: target cell recognition and binding specificity for glycoproteins and gangliosides from different target cell types, detailed overview [Muething 2004]
Localisation in Viscum album: soluble [Pevzner 2004]
Source tissue in Viscum album: leaf [Hartley 2004]
Subunits in Viscum album: dimer (1 * 28478, ML-I subunit A + 1 * 28981, ML-I subunits B, sequence calculation) [Muething 2004]; dimer (heterodimer formed by a catalytic subunit A and a carbohydrate binding subunit B) [Pevzner 2005]; dimer (1 * 30000, recombinant B-subunit, the enzyme forms a heterodimer comprising subunits A and B, the latter is the carbohydrate-binding subunit) [Pevzner 2004]; amino acid sequence analysis and comparison with other toxin sequences, overview [Pevzner 2004]; structure comparison and analysis [Hartley 2004]; dimer (subunit A and subunit B connected by a disulfide bridge) [Stirpe 2004]
Molecular weight in Viscum album: 28478 Da (1 * 28478, ML-I subunit A + 1 * 28981, ML-I subunits B, sequence calculation) [Muething 2004]; 28981 Da (1 * 28478, ML-I subunit A + 1 * 28981, ML-I subunits B, sequence calculation) [Muething 2004]; 66000 Da (holoenzyme, native PAGE) [Muething 2004]; 30000 Da (1 * 30000, recombinant B-subunit, the enzyme forms a heterodimer comprising subunits A and B, the latter is the carbohydrate-binding subunit) [Pevzner 2004]
Crystal structure in Viscum album: high quality crystals of the ML-I complex obtained by vapor diffusion [Krauspenhaar 2002]; homology modeling of both A and B chain protein and comparison with European mistletoe lectin-1, Himalayan mistletoe lectin, and ricin [Ye 2006]
Cloning in Viscum album: isozyme MLIII, DNA and amino acid sequence determination and analysis, sequence comparisons, phylogenetic tree, expression of the B-subunit in Escherichia coli strain BL21(DE3) in inclusion bodies [Pevzner 2005]; DNA and amino acid sequence determination and analysis, expression of MLI and MLIII B-subunits in Escherichia coli strain BL21(DE3) [Pevzner 2004]; expression of both the A and the B chains of KML separately in a bacterial expression system [Ye 2006]
Purification in Viscum album: native ML-I from plant extract by ammonium sulfate fractionation, and affinity chromatography [Muething 2004]; recombinant B-subunit from Escherichia coli strain BL21(DE3) inclusion bodies to homogeneity [Pevzner 2005]
Renaturation in Viscum album: recombinant B-subunit from Escherichia coli strain BL21(DE3) inclusion bodies by denaturation in 7 M guanidinium hydrochloride, renaturation by 130fld dilution in phosphate buffer, pH 7.4, and incubation for 16 h at 4°C [Pevzner 2005]; renaturation of recombinant MLIII B-subunit from 7 M guanidinium hydrochloride by dilution with phosphate buffer, pH 7.4, and incubation for 16 h at 4°C [Pevzner 2004]
Natural substrates and products in Momordica charantia: rRNA + H2O -> ? [Endo 1988c, Barbieri 2000, Peumans 2001, Wang 2013]; the enzyme binds specifically to terminal Gal and GalNAc of the target cell surface receptor, preferring Gal [Hartley 2004]; enzyme inhibits the growth of the fungus Sphaerotheca fuliginea in vitro [Xu 2007]; depurination of rRNA, N-glycosidase activity, oxidative and genotoxic action on butterfly third instar larvae Anticarsia gemmatalis (soybean caterpillar) and Spodoptera frugiperda (fall armyworm) of the lepidopteran family Noctuidae [Bertholdo-Vargas 2009]; ribosome-inactivating proteins, RIPs, are a family of enzymes that depurinate rRNA and inhibit protein biosynthesis [Li 2009b]; 28S rRNA + H2O -> Endo's fragment + ? [Wang 2012]
Substrates and products in Momordica charantia: rRNA + H2O -> ? (rat liver 28 S rRNA) [Endo 1988c]; supercoiled double-stranded DNA + H2O -> nicked and linear forms of DNA (highly purified enzymes depurinate extensively pBR322 circular, supercoiled DNA at neutral pH and exhibit neither DNase nor DNA glycosylase activities, DNA modifications other than depurination may be attributed to contamination with nucleases, gelonin, momordin I, PAP-S, and saporin-S6 do not cleave DNA strands, the only base released is adenine, it may be concluded that polynucleotide:adenosine glycosidase is the enzymatic activity on DNA of these, and possibly all, ribosome-inactivating proteins) [Barbieri 2000]; supercoiled double-stranded DNA + H2O -> nicked and linear forms of DNA [Peumans 2001]; DNA + H2O -> ? (primarily DNA substrate, polynucleotide:adenosine glycosidase activity) [Hartley 2004]; naked rRNA + H2O -> ? (primarily DNA substrate, polynucleotide:adenosine glycosidase activity) [Hartley 2004]; polyA + H2O -> ? (primarily DNA substrate, polynucleotide:adenosine glycosidase activity) [Hartley 2004]; rRNA + H2O -> ? (a total of 20 and 40 microg of ribosome inactivating protein on 1 square cm discs of Physeolus vulgaris leaves, monitoring of weight gain (day 4 and 10), survival rate, DNA lesions, and oxidative status as catalase and superoxide dismutase activities and lipidic peroxidation in third instar butterfly larvae of Noctuidae Anticarsia gemmatalis and Spodoptera frugiperda) [Bertholdo-Vargas 2009]; alpha-momorcharin has both N-glycosidase activity and DNA-nuclease activity [Wang 2012]
Metals and ions in Momordica charantia: Mg2+ (required for activity) [Wang 2012]; the enzyme requires divalent metal ions for activity [Wang 2013]
Specific activity in Momordica charantia: momordin: increase in cells that show DNA damage in both species, reduced weight in Anticarsia gemmatalis at day 10 with 40 microg, in Spodoptera frugiperda superoxide dismutase inhibition to 20% with 40 microg [Bertholdo-Vargas 2009]
Function in Momordica charantia: physiological function (alpha-momorcharin can inhibit the mycelial growth of Fusarium solani, Fusarium oxysporum, and Pseudomonas aeruginosa) [Wang 2012]; physiological function (heterologous expression in Nicotiana benthamiana decreases delays the infection stage of tobacco mosaic virus, alleviates oxidative damage and activates the antioxidant pathway as well as defense-associated gene expression) [Wei 2023]
Localisation in Momordica charantia: plasma membrane [Wei 2023]
Source tissue in Momordica charantia: seed [Endo 1988c, Barbieri 2000, Hartley 2004, Li 2009b, Wang 2013]; leaf [Xu 2007]
Variants in Momordica charantia: construction of enzyme-PEG conjugates and immunogenicity analysis, overview. RIP-PEG conjugates show a strong anti-tumor activity through apoptotic pathway like RIP, buts with less toxicity to normal cells and reduced antigenicity [Li 2009b]
Subunits in Momordica charantia: structure comparison and analysis [Hartley 2004]; x * 30000, SDS-PAGE [Li 2009b]; x * 29000, SDS-PAGE [Wang 2012]; x * 29094, calculated from amino acid sequence [Wang 2012]
Molecular weight in Momordica charantia: 31000 Da [Endo 1988c]; 30000 Da (x * 30000, SDS-PAGE) [Li 2009b]; 29000 Da (x * 29000, SDS-PAGE) [Wang 2012]; 29094 Da (x * 29094, calculated from amino acid sequence) [Wang 2012]
pI in Momordica charantia: 9 (isoelectric focusing) [Li 2009b]
Cloning in Momordica charantia: MAP30 cloned and expressed in Escherichia coli [Peumans 2001]; expression in Escherichia coli [Xu 2007]; expressed in Escherichia coli Rosetta(DE3) pLysS cells [Wang 2012]
Purification in Momordica charantia: native enzyme from seeds by ammonium sulfate fractionation, and two steps of gel filtration [Li 2009b]; Ni-NTA column chromatography [Wang 2012]
Renaturation in Momordica charantia: study on conformation of partially unfolded state through steady-state and time-resolved fluorescence spectroscopy on a single Trp-190 which is located adjacently to the active site. The transient folding/unfolding intermediate state of beta-momorcharin adopts a specific conformation at the vicinity of the active site [Fukunaga 2007]
Reaction and mechanism in Abrus precatorius: A4324 in 28S rRNA + H2O = deadenylated 28S rRNA + adenine (catalytic mechanism) [Stirpe 2004]
Natural substrates and products in Abrus precatorius: rRNA + H2O -> ? (abrin plays an important role in the early development of immunology) [Peumans 2001]; rRNA + H2O -> ? (believed to protect the seeds they inhabit against plant-eating organisms like phytophagous invertebrates and herbivorous animals) [Peumans 2001]; the enzyme binds specifically to terminal Gal and/or GalNAc of the target cell surface receptor [Hartley 2004]; the cytotoxic enzyme irreversibly inactivates eukaryotic ribosomes in target cells, e.g. Sp2/0 cells and SMMC-7721 cells, by depurinating a key adenine residue from a highly conserved GAGA loop in 28S rRNA thereby inhibiting protein synthesis [Wang 2004]; large rRNA + H2O -> ? (the enzyme highly inhibits protein synthesis by ribosome inactivation via depurination of rRNA at a specific site) [Stirpe 2004]; the enzyme inhibits protein synthesis of the targeted cells and is highly cytotoxic, abrin causes apoptosis [Stirpe 2004]; removal of specific adenine of ribosomal RNA [Keener 2008]
Substrates and products in Abrus precatorius: rRNA + H2O -> ? [Peumans 2001]; DNA + H2O -> ? (primarily DNA substrate, polynucleotide:adenosine glycosidase activity) [Hartley 2004]; naked rRNA + H2O -> ? (primarily DNA substrate, polynucleotide:adenosine glycosidase activity) [Hartley 2004]; polyA + H2O -> ? (primarily DNA substrate, polynucleotide:adenosine glycosidase activity) [Hartley 2004]; 28S RNA + H2O -> ? (substrate from rat liver ribosomes, depurination of A4324, generation of a 420nt fragment, product determination using aniline coupling) [Wang 2004]; protein inhibition assay in a rabbit reticulocyte cell-free system with inhibition of L-leucine incorporation [Wang 2004]; GdAGA + H2O -> ? (substrate forms a hairpin structure, clevage in presence of N,N'-dimethylethylendiamine) [Keener 2006]; no substrate: GAGA, GdIGA, GdUGA [Keener 2006]; 5'/biotin/AGCGGGAGAGdAAAUCUCCC + H2O -> 5'/biotin/AGCGGGAGAG + ? (RNA GdAAA substrate hybridized with ruthenylated oligodeoxynucleotide 50/Ru/TTTTTdAdCdCTdCTdCTdCdGdCTdC to give a electrochemiluminescence signal) [Keener 2008]; 5'/biotin/AGCGGGAGAGdAGAUCUCCC + H2O -> 5'/biotin/AGCGGGAGAG + ? (RNA GdAGA substrate hybridized with ruthenylated oligodeoxynucleotide 50/Ru/TTTTTdAdCdCTdCTdCTdCdGdCTdC to give a electrochemiluminescence signal) [Keener 2008]; 5'/biotin/AGCGGGAGAGdUGAUCUCCC + H2O -> 5'/biotin/AGCGGGAGAG + ? (RNA GdUGA substrate hybridized with ruthenylated oligodeoxynucleotide 50/Ru/TTTTTdAdCdCTdCTdCTdCdGdCTdC to give a electrochemiluminescence signal to test for false positive signal) [Keener 2008]
Inhibitors (-) in Abrus precatorius: SDS (inhibition at 0.5%) [Wang 2004]
Specific activity in Abrus precatorius: 50% inhibition of L-leucine incorporation in a protein inhibition assay in a rabbit reticulocyte cell-free system [Wang 2004]
Localisation in Abrus precatorius: extracellular (the enzyme enters target cells via its cell surface receptor) [Wang 2004]
Source tissue in Abrus precatorius: seed [Hartley 2004, Wang 2004, Stirpe 2004, Keener 2008]
Variants in Abrus precatorius: optimization of the abricin A-chain by replacing rare codons with high-frequency ones, overview [Wang 2004]
Subunits in Abrus precatorius: structure comparison and analysis [Hartley 2004]; dimer (2 * 30000, recombinant abricin A-chain, SDS-PAGE) [Wang 2004]; the A-chain exhibits the RNA N-glycosidase activity, while the B-chain mediates cell entry by binding to the target cell surface glycolipid receptor [Wang 2004]; dimer (subunit A and subunit B connected by a disulfide bridge) [Stirpe 2004]
Molecular weight in Abrus precatorius: 30000 Da (2 * 30000, recombinant abricin A-chain, SDS-PAGE) [Wang 2004]
pH optimum in Abrus precatorius: 7.6 (assay at) [Wang 2004]
Temperature optimum in Abrus precatorius: 37 °C (assay at) [Wang 2004]; 48 °C (optimal temperature of ricin activity at 1 ng/ml based on signal-to-background ratios, 1.8fold higher than at 37°C, and 1.2fold higher than at 57°C) [Keener 2008]
Cloning in Abrus precatorius: expression of His6-tagged optimized abricin A-chain in Escherichia coli strain BL21(DE3) [Wang 2004]
Purification in Abrus precatorius: recombinant His6-tagged optimized abricin A-chain from Escherichia coli strain BL21(DE3) by nickel affinity chromatography [Wang 2004]; particle removal by centrifugation of ground material and concentration by dialysis against PEG [Keener 2008]
Application in Abrus precatorius: analysis (electrochemiluminescence-based detection of RNA N-glycosidase activities with a limit of detection of 0.1 ng/ml of ricin) [Keener 2006]; analysis (highly selective and sensitive aptamer-based abrin assay using a molecular light switching reagent [Ru(phen)2(dppz)]2+ with a limit of detection of 1 nM and a wide linear range from 1 to 400 nM with the correlation coefficient of 0.993. Assay can be performed in physiological buffers as well as diluted serum) [Tang 2007]; diagnostics (differentiation of castor bean toxins from other N-glycosidase toxins depending on the signal to background ratio of the substrate GdAAA to GdAGA, castor bean extract can be distinguished from jequirity seed extract, ricin equivalent activity for jequirity seed 200-fold higher than with immunoassay) [Keener 2008]

Enzyme: EC 3.2.2.22: rRNA N-glycosylase.
Protein in Zea mays: CRIP3 (P25891) [Krawetz 2000]; CRIP3 (P25891) (strains W64A and W64A o2, gene RIP3:2 encoding the type 3 RIP isozyme RIP2; CRIP3 (P25891): strains W64A and W64A o2, gene RIP3:1 encoding the type 3 RIP isozyme RIP1) [Bass 2004]; studied in [Stirpe 2004, Yang 2010, Wong 2012]; class III ribosome-inactivating protein [Mak 2007]
Names used in Zea mays: B-32 [Krawetz 2000, Bass 2004, Stirpe 2004]; ribosome-inactivating protein 3 [Krawetz 2000, Bass 2004]; RIP1 [Krawetz 2000, Bass 2004]; RNA-specific N-glycosidase [Krawetz 2000, Bass 2004]; rRNA N-glycosidase [Krawetz 2000, Bass 2004]; type 3 RIP [Krawetz 2000, Stirpe 2004]; type III ribosome-inactivating protein [Krawetz 2000, Bass 2004, Stirpe 2004]; type III RIP [Krawetz 2000, Bass 2004, Yang 2010]; RIP2 [Bass 2004]; MOD [Yang 2010, Wong 2012]; ribosome inactivating protein [Yang 2010]; RIP [Yang 2010, Wong 2012]; ribosome-inactivating protein [Wong 2012]
Protein in Viscum album: P81446 (mistletoe) [Krauspenhaar 2002]; studied in [Muething 2004, Pevzner 2004, Hartley 2004, Stirpe 2004]; isozyme MLIII [Pevzner 2005]; coloratum, type II ribosome inactivating protein [Ye 2006]
Names used in Viscum album: mistletoe lectin I [Muething 2004, Pevzner 2004]; ML-I [Muething 2004]; rRNA N-glycosidase [Muething 2004]; type II ribosome-inactivating protein [Muething 2004, Pevzner 2004, Hartley 2004, Stirpe 2004]; VAA-I [Muething 2004]; Viscum album agglutinin I [Muething 2004]; viscumin [Muething 2004, Hartley 2004, Stirpe 2004]; mistletoe lectin III [Pevzner 2005, Pevzner 2004]; MLIII [Pevzner 2005, Pevzner 2004]; ribosome-inactivating type II protein [Pevzner 2005]; mistletoe lectin II [Pevzner 2004]; MLI [Pevzner 2004]; MLII [Pevzner 2004]; RIPII [Pevzner 2004]; type II RIP [Pevzner 2004]; viscinum [Pevzner 2004]; cytotoxic ribosome-inactivating lectin [Hartley 2004]; PGase [Hartley 2004]; polynucleotide:adenosine glycosidase [Hartley 2004]; type 2 RIP [Stirpe 2004]; KML [Ye 2006]
Protein in Momordica charantia: bitter pear melon [Endo 1988c]; studied in [Barbieri 2000, Peumans 2001, Hartley 2004, Fukunaga 2007, Bertholdo-Vargas 2009, Li 2009b]; MAP30 (P24817) (expression pattern after induction by methyl jasmonate or salicylic acid is different from that of induction by fungus spaerotheca fuliginea) [Xu 2007]; P16094 [Wang 2012, Wang 2013]; MAP30 (P24817) [Wei 2023]
Names used in Momordica charantia: momordin [Endo 1988c, Barbieri 2000, Hartley 2004, Bertholdo-Vargas 2009]; momordin I [Barbieri 2000, Peumans 2001]; momordin II [Peumans 2001]; cytotoxic ribosome-inactivating lectin [Hartley 2004]; PGase [Hartley 2004]; polynucleotide:adenosine glycosidase [Hartley 2004]; type II ribosome-inactivating protein [Hartley 2004]; beta-momorcharin [Fukunaga 2007, Wei 2023]; ribosome-inactivating protein [Li 2009b, Wang 2012, Wang 2013]; RIP [Li 2009b, Wang 2012, Wang 2013]; alpha-MC [Wang 2012, Wang 2013]; alpha-momorcharin [Wang 2012, Wang 2013]; MAP30 [Wei 2023]
Protein in Abrus precatorius: jequirity bean [Peumans 2001]; studied in [Hartley 2004, Stirpe 2004, Keener 2006, Tang 2007]; Q7DM12 [Wang 2004]; jequirity seed [Keener 2008]
Names used in Abrus precatorius: abrin [Peumans 2001, Hartley 2004, Wang 2004, Stirpe 2004, Keener 2008]; Abrus precatorius agglutinin [Hartley 2004]; cytotoxic ribosome-inactivating lectin [Hartley 2004]; PGase [Hartley 2004]; polynucleotide:adenosine glycosidase [Hartley 2004]; type II ribosome-inactivating protein [Hartley 2004, Wang 2004, Stirpe 2004]; ABRaA [Wang 2004]; abrin-a A chain [Wang 2004]; the enzyme belongs to the type-II-ribosome-inactivating protein family [Wang 2004]; RNA N-glycosidase [Wang 2004, Keener 2008]; type 2 RIP [Stirpe 2004]

References:
[Endo 1988c] Endo, Y.; Tsurugi, K.; Lambert, J.M. The site of action of six different ribosome-inactivating proteins from plants on eukaryotic ribosomes: the RNA N-glycosidase activity of the proteins (1988), Biochem. Biophys. Res. Commun., 150, 1032-1036.
[Barbieri 2000] Barbieri, L.; Valbonesi, P.; Righi, F.; Zuccheri, G.; Monti, F.; Gorini, P.; Samori, B.; Stirpe, F. Polynucleotide:Adenosine glycosidase is the sole activity of ribosome-inactivating proteins on DNA (2000), J. Biochem., 128, 883-889.
[Peumans 2001] Peumans, W.J.; Hao, Q.; Van Damme, E.J. Ribosome-inactivating proteins from plants: more than RNA N-glycosidases? (2001), FASEB J., 15, 1493-1506.
[Krauspenhaar 2002] Krauspenhaar, R.; Rypniewski, W.; Kalkura, N.; Moore, K.; DeLucas, L.; Stoeva, S.; Mikhailov, A.; Voelter, W.; Betzel, C. Crystallization under microgravity of mistletoe lectin I from Viscum album with adenine monophosphate and the crystal structure at 1.9.ANG. resolution (2002), Acta Crystallogr. Sect. D, 58, 1704-1707.
[Muething 2004] Muething, J.; Meisen, I.; Bulau, P.; Langer, M.; Witthohn, K.; Lentzen, H.; Neumann, U.; Peter-Katalinic, J. Mistletoe lectin I is a sialic acid-specific lectin with strict preference to gangliosides and glycoproteins with terminal Neu5Ac alpha 2-6Gal beta 1-4GlcNAc residues (2004), Biochemistry, 43, 2996-3007.
[Pevzner 2005] Pevzner, I.B.; Agapov, II; Pfueller, U.; Pfueller, K.; Maluchenko, N.V.; Moisenovich, M.M.; Tonevitsky, A.G.; Kirpichnikov, M.P. Cloning and expression of mistletoe lectin III B-subunit (2005), Biochemistry (Moscow), 70, 306-315.
[Pevzner 2004] Pevzner, I.B.; Agapov, II; Niwa, H.; Maluchenko, N.V.; Moisenovich, M.M.; Pfuller, U.; Tonevitsky, A.G. Differences in amino acid sequences of mistletoe lectin I and III B-subunits determining carbohydrate binding specificity (2004), Biochim. Biophys. Acta, 1675, 155-164.
[Hartley 2004] Hartley, M.R.; Lord, J.M. Cytotoxic ribosome-inactivating lectins from plants (2004), Biochim. Biophys. Acta, 1701, 1-14.
[Wang 2004] Wang, L.C.; Kang, L.; Hu, T.M.; Wang, J.L. Abrin-a A chain expressed as soluble form in Escherichia coli from a PCR-synthesized gene is catalytically and functionally active (2004), Biochimie, 86, 327-333.
[Krawetz 2000] Krawetz, J.E.; Boston, R.S. Substrate specificity of a maize ribosome-inactivating protein differs across diverse taxa (2000), Eur. J. Biochem., 267, 1966-1974.
[Bass 2004] Bass, H.W.; Krawetz, J.E.; GR, O.B.; Zinselmeier, C.; Habben, J.E.; Boston, R.S. Maize ribosome-inactivating proteins (RIPs) with distinct expression patterns have similar requirements for proenzyme activation (2004), J. Exp. Bot., 55, 2219-2233.
[Stirpe 2004] Stirpe, F. Ribosome-inactivating proteins (2004), Toxicon, 44, 371-383.
[Keener 2006] Keener, W.K.; Rivera, V.R.; Young, C.C.; Poli, M.A. An activity-dependent assay for ricin and related RNA N-glycosidases based on electrochemiluminescence (2006), Anal. Biochem., 357, 200-207.
[Tang 2007] Tang, J.; Yu, T.; Guo, L.; Xie, J.; Shao, N.; He, Z. In vitro selection of DNA aptamer against abrin toxin and aptamer-based abrin direct detection (2007), Biosens. Bioelectron., 22, 2456-2463.
[Xu 2007] Xu, J.; Wang, H.; Fan, J. Expression of a ribosome-inactivating protein gene in bitter melon is induced by Sphaerotheca fuliginea and abiotic stimuli (2007), Biotechnol. Lett., 29, 1605-1610.
[Fukunaga 2007] Fukunaga, Y.; Nishimoto, E.; Yamashita, K.; Otosu, T.; Yamashita, S. The partially unfolded state of beta-momorcharin characterized with steady-state and time-resolved fluorescence studies (2007), J. Biochem., 141, 9-18.
[Ye 2006] Ye, W.; Nanga, R.P.; Kang, C.B.; Song, J.H.; Song, S.K.; Yoon, H.S. Molecular characterization of the recombinant A-chain of a type II ribosome-inactivating protein (RIP) from Viscum album coloratum and structural basis on its ribosome-inactivating activity and the sugar-binding properties of the B-chain (2006), J. Biochem. Mol. Biol., 39, 560-570.
[Mak 2007] Mak, A.N.; Wong, Y.T.; An, Y.J.; Cha, S.S.; Sze, K.H.; Au, S.W.; Wong, K.B.; Shaw, P.C. Structure-function study of maize ribosome-inactivating protein: implications for the internal inactivation region and the sole glutamate in the active site (2007), Nucleic Acids Res., 35, 6259-6267.
[Keener 2008] Keener, W.; Rivera, V.R.; Cho, C.Y.; Hale, M.L.; Garber, E.A.E; Poli, M.A. Identifitcation of the RNA N-glycosidase activity of ricin in castor bean extracts by an electrochemiluminescence-based assay (2008), Anal. Biochem., 378, 87-89.
[Bertholdo-Vargas 2009] Bertholdo-Vargas, L.R.; Martins, J.N.; Bordin, D.; Salvador, M.; Schafer, A.E.; Barros, N.M.; Barbieri, L.; Stirpe, F.; Carlini, C.R. Type 1 ribosome-inactivating proteins - entomotoxic, oxidative and genotoxic action on Anticarsia gemmatalis (Huebner) and Spodoptera frugiperda (J.E. Smith) (Lepidoptera: Noctuidae) (2009), J. Insect Physiol., 55, 51-58.
[Li 2009b] Li, M.; Chen, Y.; Liu, Z.; Shen, F.; Bian, X.; Meng, Y. Anti-tumor activity and immunological modification of ribosome-inactivating protein (RIP) from Momordica charantia by covalent attachment of polyethylene glycol (2009), Acta Biochim. Biophys. Sin. (Shanghai), 41, 792-799.
[Yang 2010] Yang, Y.; Mak, A.N.; Shaw, P.C.; Sze, K.H. Solution structure of an active mutant of maize ribosome-inactivating protein (MOD) and its interaction with the ribosomal stalk protein P2 (2010), J. Mol. Biol., 395, 897-907.
[Wang 2012] Wang, S.; Zhang, Y.; Liu, H.; He, Y.; Yan, J.; Wu, Z.; Ding, Y. Molecular cloning and functional analysis of a recombinant ribosome-inactivating protein (alpha-momorcharin) from Momordica charantia (2012), Appl. Microbiol. Biotechnol., 96, 939-950.
[Wong 2012] Wong, Y.T.; Ng, Y.M.; Mak, A.N.; Sze, K.H.; Wong, K.B.; Shaw, P.C. Maize ribosome-inactivating protein uses Lys158-lys161 to interact with ribosomal protein P2 and the strength of interaction is correlated to the biological activities (2012), PLoS ONE, 7, e49608.
[Wang 2013] Wang, S.; Zheng, Y.; Yan, J.; Zhu, Z.; Wu, Z.; Ding, Y. Alpha-momorcharin: a ribosome-inactivating protein from Momordica charantia, possessing DNA cleavage properties (2013), Protein Pept. Lett., 20, 1257-1263.
[Wei 2023] Wei, Z.; Yang, L.; Liu, W.; Xu, X.; Ran, M.; Jin, Y.; Sun, X. MAP30 and luffin-alpha Novel ribosome-inactivating proteins induce plant systemic resistance against plant viruses (2023), Pestic. Biochem. Physiol., 191, 105342.